The synthesis began with a straightforward sequence that produced 56 from 44 (), in turn available from glucose in 3 steps
The Chemical Synthesis of Tetrodoxin: An Ongoing Quest. Jaclyn Chau, et al. Mar Drugs. 2011;9(10):2046-2074. PMC3210618, S11

The synthesis began with a straightforward sequence that produced 56 from 44 (), in turn available from glucose in 3 steps. Material 56 was then elaborated to vinyl ether 61 (), which underwent Claisen rearrangement to furnish 62. A series of transformations then led to 66. The latter underwent stereoselective (7:1) epoxidation of the vinyl ether, enabling the creation of the correct configuration of α-benzoyloxy ketone 67. The subsequent hydration of the ethynyl segment was complicated by loss of the TBS group and consequent formation of hemiketal 68. Fortunately, 68 smoothly progressed to 69 () upon enol silylation of the methyl ketone (TBSOTf/iPr2NEt) and protection of the primary OH group (TBSCl/imidazole). The crucial aldol-dehydration step was performed in two stages. Reaction of 69 with TBAF induced selective release of the enol silyl ether and consequent aldol addition of the transient enolate to the highly electrophilic α,α′-dioxygenated ketone. Dehydration of the resultant aldol with Cl3CCOCl in pyridine delivered 70. The installation of the nitrogen functionality followed a somewhat circuitous pathway. This was dictated by the instability of the bis-allylic alcohol produced upon reduction of 70 and its protected variants. After much experimenation, it transpired that BOM-protected compound 71 is amenable to conversion into 73, which, in principle, could undergo an Overman imidate rearrangement as a means to introduce the requisite nitrogen substituent. Unfortunately, all attempts in that sense met with failure. Consequently, 73 was advanced to carbamate 75, which smoothly cyclized under basic conditions to furnish 76. The subsequent conversion of 76 into 79 proceeded uneventfully.
